The main pathways of neural energy metabolism
Spatiotemporal Imaging of Cellular Energy Metabolism with Genetically-Encoded Fluorescent Sensors in Brain. Zhuo Zhang, et al. Neurosci Bull. 2018 Oct;34(5):875-886. PMC6129245, F1

The main pathways of neural energy metabolism. Depicted are the main substrates and pathways of cellular energy metabolism in the adult brain. In general, the brain utilizes glucose as an obligatory fuel and makes use of ketone bodies under certain conditions such as fasting or strenuous physical activity. Neurons also metabolize glucose through the pentose phosphate pathway to generate NADPH, which protects neurons from oxidative stress. Astrocytes can synthesize glycogen from glucose and mobilize it to support the energy demands of both astrocytes and neurons. GLUT, glucose transporter; MCT, monocarboxylate transporter; GR, glutathione reductase; Gpx, glutathione peroxidase; MPC, mitochondrial pyruvate carrier; TCA, tricarboxylic acid cycle; G-6-P, glucose 6-phosphate; GA3P, glyceraldehyde-3-phosphate; R-5-P, ribulose 5-phosphate; PPP, pentose phosphate pathway; GSSG, oxidized glutathione; GSH, reduced glutathione; ROOH, hydroperoxides.
